# 16S rRNA (cytidine1402-2'-O)-methyltransferase
EC 2.1.1.198
Class: Transferases > Transferring one-carbon groups > Methyltransferases
Systematic name: S-adenosyl-L-methionine:16S rRNA (cytidine1402-2'-O)-methyltransferase
Also called: RsmI; YraL

## Reaction
* S-adenosyl-L-methionine + cytidine1402 in 16S rRNA = S-adenosyl-L-homocysteine + 2'-O-methylcytidine1402 in 16S rRNA

## Substrates
* S-adenosyl-L-methionine; cytidine1402 in 16S rRNA

## Products
* S-adenosyl-L-homocysteine; 2'-O-methylcytidine1402 in 16S rRNA

## Comment
* RsmI catalyses the 2'-O-methylation of cytidine1402 and RsmH (EC 2.1.1.199) catalyses the N4-methylation of cytidine1402 in 16S rRNA. Both methylations are necessary for efficient translation initiation at the UUG and GUG codons.

## Orthologs
* 16S rRNA (cytidine1402-2'-O)-methyltransferase (rsmI, K07056): Arabidopsis AT1G45110; E. coli rsmI

## History
* EC 2.1.1.198 created 2010

## References
* Kimura S and Suzuki T. Fine-tuning of the ribosomal decoding center by conserved methyl-modifications in the Escherichia coli 16S rRNA. Nucleic Acids Res 38:1341-52 (2010) PMID:19965768
